Reaction: 15,16-dihydrobiliverdin + Reduced-ferredoxins = Oxidized-ferredoxins + (3Z)-Phycoerythrobilin
Not balanced or not checked.
Compounds:
- 15,16-dihydrobiliverdin (MNXM3138; chebi:57899), C33H34N4O6, charge -2, SMILES C=CC1=C(C)[C@@H](CC2=N/C(=C\C3=C(CCC(=O)[O-])C(C)=C(/C=C4\NC(=O)C(C)=C4C=C)N3)C(CCC(=O)[O-])=C2C)NC1=O
- Reduced-ferredoxins (MNXM681091; seedM:cpd28082), Fe2S2*8, charge 5, SMILES [*][*][Fe+2]1([*][*])S[Fe+3]([*][*])([*][*])S1
- Oxidized-ferredoxins (MNXM588581; seedM:cpd27757), Fe2S2*8, charge 6, SMILES [*][*][Fe+3]1([*][*])S[Fe+3]([*][*])([*][*])S1
- (3Z)-Phycoerythrobilin (MNXM733864; keggC:C05912), C33H38N4O6, charge 0, SMILES C=CC1=C(C)[C@@H](CC2=N/C(=C\C3=C(CCC(=O)O)C(C)=C(/C=C4\NC(=O)[C@H](C)\C4=C\C)N3)C(CCC(=O)O)=C2C)NC1=O

The same reaction in each source database:
- ModelSEED: (3Z)-Phycoerythrobilin + Oxidized-ferredoxins = 2 H+ + 15,16-Dihydrobiliverdin + Reduced-ferredoxins

Names: phycoerythrobilin:ferredoxin oxidoreductase; (3Z)-phycoerythrobilin:ferredoxin oxidoreductase; 1.3.7.3-RXN.c; PebB
EC numbers: 1.3.7.3 (phycoerythrobilin:ferredoxin oxidoreductase)
Source identifiers: ModelSEED rxn17228
MetaNetX MNXR173967
